Ankrah2021 - Genome scale metabolic model of Drosophila gut microbe Acetobacter pomorum (BioModels MODEL2002040003): Purine metabolism (Adenosine ribonucleotide biosynthesis)
Organism: Acetobacter pomorum
4 reactions and 3 genes.

1. Adenylosuccinate synthase (ADSS), EC 6.3.4.4
   L-Aspartate + GTP + IMP -> N6-(1,2-Dicarboxyethyl)-AMP + GDP + 2 H+ + Phosphate  (cytoplasm)
   Genes: ApDm4_0503

2. Adenylsuccinate lyase (ADSL1r), EC 4.3.2.2
   N6-(1,2-Dicarboxyethyl)-AMP <-> AMP + Fumarate  (cytoplasm)
   Genes: ApDm4_0609 or ApDm4_0609

3. Adenylate kinase (ADK1), EC 2.7.4.3
   AMP + ATP <-> 2 ADP  (cytoplasm)
   Genes: ApDm4_0884

4. Adenylate kinase (Inorganic triphosphate) (ADK2), EC 2.7.4.3
   AMP + Inorganic triphosphate <-> ADP + Diphosphate  (cytoplasm)
   Genes: ApDm4_0884

Genes: ApDm4_0503, ApDm4_0609, ApDm4_0884